Reaction: CMP + an alpha-Kdo-(2->8)-[alpha-Kdo-(2->4)]-alpha-Kdo-(2->4)-alpha-Kdo-(2->6)-lipid IVA + H(+) = CMP-3-deoxy-beta-D-manno-octulosonate + an alpha-Kdo-(2->8)-alpha-Kdo-(2->4)-alpha-Kdo-(2->6)-lipid IVA
Mass and charge balanced.
Compounds:
- CMP (MNXM1103302; chebi:60377), C9H12N3O8P, charge -2, SMILES NC1=NC(=O)N([C@@H]2O[C@H](COP(=O)([O-])[O-])[C@@H](O)[C@H]2O)C=C1
- an alpha-Kdo-(2->8)-[alpha-Kdo-(2->4)]-alpha-Kdo-(2->4)-alpha-Kdo-(2->6)-lipid IVA (MNXM1561198; chebi:193024), C56H78N2O51P2*4, charge -8, SMILES [*][C@@H](O)CC(=O)N[C@H]1[C@H](OC[C@H]2O[C@H](OP(=O)([O-])[O-])[C@H](NC(=O)C[C@@H]([*])O)[C@@H](OC(=O)C[C@@H]([*])O)[C@@H]2O)O[C@H](CO[C@]2(C(=O)[O-])C[C@@H](O[C@]3(C(=O)[O-])C[C@@H](O[C@]4(C(=O)[O-])C[C@@H](O)[C@@H](O)[C@@H]([C@H](O)CO)O4)[C@@H](O)[C@@H]([C@H](O)CO[C@]4(C(=O)[O-])C[C@@H](O)[C@@H](O)[C@@H]([C@H](O)CO)O4)O3)[C@@H](O)[C@@H]([C@H](O)CO)O2)[C@@H](OP(=O)([O-])[O-])[C@@H]1OC(=O)C[C@@H]([*])O
- H(+) (MNXM1; mnx:PROTON), H, charge 1, SMILES [H+]
- CMP-3-deoxy-beta-D-manno-octulosonate (MNXM1364525; chebi:85987), C17H24N3O15P, charge -2, SMILES NC1=NC(=O)N([C@@H]2O[C@H](COP(=O)([O-])O[C@@]3(C(=O)[O-])C[C@@H](O)[C@@H](O)[C@@H]([C@H](O)CO)O3)[C@@H](O)[C@H]2O)C=C1
- an alpha-Kdo-(2->8)-alpha-Kdo-(2->4)-alpha-Kdo-(2->6)-lipid IVA (MNXM1561190; chebi:192708), C48H67N2O44P2*4, charge -7, SMILES [*][C@@H](O)CC(=O)N[C@H]1[C@H](OC[C@H]2O[C@H](OP(=O)([O-])[O-])[C@H](NC(=O)C[C@@H]([*])O)[C@@H](OC(=O)C[C@@H]([*])O)[C@@H]2O)O[C@H](CO[C@]2(C(=O)[O-])C[C@@H](O[C@]3(C(=O)[O-])C[C@@H](O)[C@@H](O)[C@@H]([C@H](O)CO[C@]4(C(=O)[O-])C[C@@H](O)[C@@H](O)[C@@H]([C@H](O)CO)O4)O3)[C@@H](O)[C@@H]([C@H](O)CO)O2)[C@@H](OP(=O)([O-])[O-])[C@@H]1OC(=O)C[C@@H]([*])O

The same reaction in each source database:
- Rhea: an alpha-Kdo-(2->8)-alpha-Kdo-(2->4)-alpha-Kdo-(2->6)-lipid IVA + CMP-3-deoxy-beta-D-manno-octulosonate = an alpha-Kdo-(2->8)-[alpha-Kdo-(2->4)]-alpha-Kdo-(2->4)-alpha-Kdo-(2->6)-lipid IVA + CMP + H(+)

Names: (Kdo)3-lipid IVA (2-4) 3-deoxy-D-manno-octulosonic acid transferase
EC numbers: 2.4.99.15 ((Kdo)3-lipid IVA (2-4) 3-deoxy-D-manno-octulosonic acid transferase)
Source identifiers: Rhea 73827
MetaNetX MNXR201993
